# DAPK3 (death-associated protein kinase 3)

Organism: Gallus gallus
Source: PhosphoSitePlus kinase-substrate dataset
Notation: residue and position, then seven residues on each side, with modifiable residues in lower case

Substrates (1):
- PPP1R12A (protein phosphatase 1 regulatory subunit 12A): T695 ARQSRRstQGVTLTD (in vivo and in vitro, human kinase); S849 RPREKRRstGVSFWT (in vitro, human kinase); T716 tIGRSRStRTREQEN (in vitro, human kinase)
